Pathway figure: Ultramicronized Palmitoylethanolamide Inhibits NLRP3 Inflammasome Expression and Pro-Inflammatory Response Activated by SARS-CoV-2 Spike Protein in Cultured Murine Alveolar Macrophages
Paper: Ultramicronized Palmitoylethanolamide Inhibits NLRP3 Inflammasome Expression and Pro-Inflammatory Response Activated by SARS-CoV-2 Spike Protein in Cultured Murine Alveolar Macrophages. Alessandro Del Re, et al. Metabolites. 2021 Sep;11(9):592. PMC8472716, F4

Caption: Anti-inflammatory effect of um-PEA in SARS-CoV-2 spike protein challenged murine alveolar macrophages depends upon PPARα-mediated control of NF-κB and NLRP3 inflammasome signaling pathways. Schematic representation of SARS-CoV-2 spike protein-induced inflammasome activation and relative proposed anti-inflammatory mechanism of um-PEA in mice alveolar macrophages. Spike protein interacts at TLR4 and ACE-2 receptor sites, activating phosphorylation of p38MAPK and consequent NF-κB activation. This is accompanied by cytokine release (IL-6 and TNF-α) and inflammasome pathway activation, featured by NLRP3 and Caspase-1/IL-1β upregulation. Um-PEA acting at PPAR-α receptor site inhibits NF-κB transcription and NLRP-3 inflammasome signaling leading to a significant anti-inflammatory effect in spike protein-challenged alveolar macrophages.
